EC 3.4.24.6: leucolysin (BRENDA)
Reaction: Cleavage of Phe1-/-Val, His5-/-Leu, Ala14-/-Leu, Gly20-/-Glu, Gly23-/-Phe and Phe24-/-Phe bonds in insulin B chain as well as N-blocked dipeptides
Synonyms: Leucostoma neutral proteinase, Leucostoma peptidase A

Prescott, J.M.; Wagner, F.W. Leucostoma peptidase A (1976), Methods Enzymol., 45, 397-404.
Organisms: Agkistrodon piscivorus leucostoma
Protein: western cotton mouth moccasin
Substrates and products: casein + H2O -> hydrolyzed casein; Hemoglobin + H2O -> Hydrolyzed hemoglobin (denatured); N-acetyl-L-tyrosine ethyl ester + H2O -> N-acetyl-L-tyrosine + ethanol; N-Benzoyl-L-arginine ethyl ester + H2O -> ?
Metals and ions: Ca2+ (metalloenzyme, contains Ca2+ and Zn2+ in the ratio 2 : 1); Zn2+ (metalloenzyme, contains Ca2+ and Zn2+ in the ratio 2:1)
Inhibitors (-): EDTA; o-phenanthroline
Source tissue: venom
Molecular weight: 22400 Da (sedimentation equilibrium)
pH optimum: 8.5
Storage: several weeks, 0-4°C

Spiekerman, A.M.; Fredericks, K.K.; Wagner, F.W.; Prescott, J.M. Leucostoma peptidase A: a metalloprotease from snake venom (1973), Biochim. Biophys. Acta, 293, 464-475.
Organisms: Agkistrodon piscivorus leucostoma
Protein: western cotton mouth moccasin
Substrates and products: insulin + H2O -> ? (oxidized, B-chain); N-acetyl-Gly-Lys-OH + H2O -> ?; N-acetyl-Gly-Lys-OMe + H2O -> ?; N-benzyloxycarbonyl -Gly-Phe-NH3 + H2O -> ?; N-benzyloxycarbonyl -Gly-Phe-OMe + H2O -> ?; N-benzyloxycarbonyl -Gly-Trp-OH + H2O -> ?; N-benzyloxycarbonyl -Gly-Tyr-OH + H2O -> ?; N-benzyloxycarbonyl -Leu-Tyr-OH + H2O -> ?; N-benzyloxycarbonyl -Trp-Trp-OH + H2O -> ?; N-benzyloxycarbonyl-Gly-Arg-OH + H2O -> ?; poly-lysine + H2O -> ?; poly-phenylalanine + H2O -> ?; poly-tryptophan + H2O -> ?; poly-tyrosine + H2O -> ?
Metals and ions: Ca2+ (metalloenzyme, contains Ca2+ and Zn2+ in the ratio 2 : 1); Zn2+ (metalloenzyme, contains Ca2+ and Zn2+ in the ratio 2:1)
Inhibitors (-): EDTA; o-phenanthroline
Source tissue: venom
pH optimum: 8.5

Oshima, G.; Iwanaga, S.; Suzuki, T. Some properties of proteinase b in the venom of Agkistrodon halys blomhoffii (1971), Biochim. Biophys. Acta, 250, 416-427.
Organisms: Gloydius blomhoffii
Substrates and products: casein + H2O -> hydrolyzed casein; Hemoglobin + H2O -> Hydrolyzed hemoglobin (denatured)
Metals and ions: Ca2+ (metalloenzyme, contains Ca2+ and Zn2+ in the ratio 2 : 1)
Inhibitors (-): 5,5'-dithiobis(2-nitrobenzoate); cysteine; EDTA; monoiodoacetate; N-ethylmaleimide; p-chloromercuribenzoate
Source tissue: venom
Post-translational modification: side-chain modification (glycoprotein)

Wagner, F.W. Leucolysin (2004), Handbook of Proteolytic Enzymes(Barrett,A. J. ,Rawlings,N. D. ,Woessner,J. F. ,Eds. )Academic Press, 1, 648-649.
Organisms: Agkistrodon piscivorus leucostoma
Substrates and products: Hemoglobin + H2O -> ?; no activity toward Bz-L-Arg-OEt or L-Leu-NHPhNO2; oxidized insulin B chain + H2O -> ? (cleavage specificity towards Leu and Phe residues in the P1' position)
Metals and ions: Ca2+ (enzyme contains 2 mol zinc per mol protein); Zn2+ (enzyme contains 1 mol zinc per mol protein)
Inhibitors (-): 1,10-phenanthroline (5 mM inhibits in the presence of 10 mM Ca2+); EDTA (completely inhibits)
Source tissue: venom
Subunits: monomer
Molecular weight: 22500 Da (sedimentation equilibrium)
Names used: Leucostoma peptidase A